# The Pore-forming RTX Toxin (RTX-toxin) Family (TC 1.C.11)

Transporter Classification Database family. Class 1: Channels/Pores; subclass 1.C: Pore-Forming Toxins (Proteins and Peptides). Superfamily: RTX-toxin Superfamily. 10 transport systems.

1.C.11.1.1  Leukotoxin, HlaA or LktA of 955 aas and 2 TMSs. Cytolysin LktA is one of the major pathogenicity factors of Mannheimia haemolytica (formerly Pasteurella haemolytica) that is the cause of pasteurellosis, also known as shipping fever pneumonia, causing substantial loss of sheep and cattle during transport. LktA belongs to the family of RTX-toxins (Repeats in ToXins) that are produced as pathogenicity factors by a variety of Gram-negative bacteria. Sublytic concentrations of LktA cause inflammatory responses of ovine leukocytes while higher concentrations result in formation of transmembrane channels in target cells that may cause cell lysis and apoptosis. Channel formation by LktA occurs in artificial lipid bilayer membranes made of different lipids. LktA channels had a single-channel conductance of about 60 pS in 0.1 M KCl, which is about one tenth of the conductance of most RTX-toxins with the exception of the adenylate cyclase toxin of Bordetella pertussis (Benz et al. 2019). The LktA channels are highly cation-selective, and the channel diameter is around 1.5 nm.
  Example: HlaA of Mannheimia (Pasteurella) haemolytica [Gram-negative bacteria]
  Substrates: molecule
  Protein: lktA (P55117) - Leukotoxin - Bibersteinia trehalosi (Pasteurella trehalosi) - 2 TMS - Secreted / Multi-pass membrane protein
  PMIDs: 8225575, 8828217, 11157953
  Pfam: PF00353, PF02382, PF08339

1.C.11.1.2  RTX-toxin IIA; haemolysin IIA; cytolysin IIA, ClyIIA Gram-negative bacteria ClyIIA of Actinobacillus pleuropneumoniae
  Substrates: molecule
  Protein: apxIIA (P15377) - RTX-II toxin determinant A - Actinobacillus pleuropneumoniae (Haemophilus pleuropneumoniae) - Secreted / Multi-pass membrane protein
  PMIDs: 2693022, 1937809
  Pfam: PF00353, PF02382, PF08339

1.C.11.1.3  Haemolysin A, HlyA (α-haemolysin) (Wiles and Mulvey 2013). The channel-forming domain may contain β-strands, possibly in addition to alpha-helical structures (Benz et al. 2014). Although homologous, HlyA and CyaA (1.C.11.1.4) exhibit different modes of permeabilization (Fiser and Konopásek 2009). HlyA triggered an increase in mitochondrial Ca2+ levels and manipulated mitochondrial dynamics by causing fragmentation of the mitochondrial network. Alterations in mitochondrial dynamics resulted in severe impairment of mitochondrial functions by loss of membrane potential, increase in reactive oxygen species production, and ATP depletion. HlyA also caused disruption of plasma membrane integrity (Lu et al. 2018). Cholesterol catalyzes unfolding in membrane inserted motifs of the pore forming cytolysin A (Kulshrestha et al. 2023).
  Example: HlyA of E. coli [Proteobacteria]
  Substrates: calcium ion, molecule
  Protein: hlyA (P09983) - Hemolysin, chromosomal - Escherichia coli - 2 TMS - Secreted / Multi-pass membrane protein
  PMIDs: 3891743, 3894051, 7801126
  Pfam: PF00353, PF02382, PF08339

1.C.11.1.4  Bifunctional adenylate cyclase-haemolysin toxin precursor, CyaA. Although homologous, HlyA (1.C.11.1.3) and CyaA exhibit different modes of permeabilization (Fiser and Konopásek 2009). A pore model comprising three alpha2-loop-alpha3 hairpins suggested that Gly530XXGly533XXXGly537 in TMS2 could function in toxin oligomerization (Juntapremjit et al. 2015). Structural integrity of TMSs 1, 2, 3 and 5, but not 4, is important for haemolytic activity, particularly for transmembrane helices 2 and 3 that might form the pore (Powthongchin and Angsuthanasombat 2009). CyaA forms small cation-selective membrane pores that permeabilize cells for potassium efflux, contributing to cytotoxicity of CyaA and eventually provoking colloid-osmotic cell lysis (Wald et al. 2016). The toxin penetrates myeloid phagocytes expressing the complement receptor 3 and delivers into the cytosol its N-terminal adenylate cyclase enzyme domain (~400 residues). In parallel, the ~1300 residue-long RTX hemolysin moiety of CyaA permeabilizes target cell membranes for efflux of cytosolic potassium ions (Svedova et al. 2016). Positively-charged side-chains substituted at positions Gln574 and Glu581 in the pore-lining alpha3 enhance hemolytic activity and ion-channel opening, mimicing the highly-active RTX (repeat-in-toxin) cytolysins (Kurehong et al. 2017). Residues 529 to 549 participate in membrane penetration and pore-forming activity (Roderova et al. 2019). Two distinct conformers of CyaA appear to accomplish its two parallel activities within target cell membranes. The translocating conformer would deliver the N-terminal adenylyl cyclase domain into the cytosol of cells, while the pore precursor conformer would assemble into oligomeric cation-selective pores and permeabilize cellular membrane. Both toxin activities involve a membrane-interacting 'AC-to-Hly-linking segment' (residues 400 to 500). Two clusters of negatively charged residues within this linking segment (Glu419 to Glu432 and Asp445 to Glu448) regulate the balance between the AC domain translocating and pore-forming capacities of CyaA as a function of the calcium concentration (Sukova et al. 2020). Four cholesterol-recognition motifs in the pore-forming and translocation domains of CyaA are essential for invasion of eukaryotic cells and lysis of erythrocytes (Amuategi et al. 2022). Susceptibility of human airway tissue models derived from different anatomical sites to Bordetella pertussis and its virulence factor, the adenylate cyclase toxin have been identified (Sivarajan et al. 2021).
  Example: CyaA of Bordetella pertussis [Proteobacteria]
  Substrates: molecule
  Protein: cya (P15318) - Bifunctional hemolysin/adenylate cyclase - Bordetella pertussis (strain ATCC 9797 / DSM 5571 / CCUG 30873 / LMG 14455 / NCTC 10739 / 18323) - 1 TMS - Secreted
  Structures: 1YRT, 1YRU, 1ZOT, 2COL
  PMIDs: 2897067, 12910271, 2905265, 2007407, 2542030, 2050107, 8418825, 7939682, 10196151
  Pfam: PF03497, PF00353, PF02382

1.C.11.1.5  Cytolytic RTX-toxin, GtxA (causes salpingitis and peritonitis in birds (Kristensen et al., 2009)
  Example: GtxA of Gallibacterium anatis [Gram-negative bacterium]
  Substrates: molecule
  Protein: D2SZ13 - GtxA - Gallibacterium anatis
  PMIDs: 19954731
  Pfam: PF00353, PF02382

1.C.11.1.6  Enterohemolysin EhxA of 998 aas
  Example: EhxA of E. coli [Proteobacteria]
  Substrates: molecule 1.A.1.9.2.3 CHEBI:8345;potassium(1+)
  Protein: A8QWG8 - Enterohemolysin - Escherichia coli - 2 TMS

1.C.11.1.7  Leukotoxin A, LtxA pore-forming toxin of 1055 aas, exhibiting β-hemolytic activity. Plays a role in immune evasion by lysing human lymphocytes and monocytes. It binds to the LFA-1 integrin on the surface of the host cell and to cholesterol-containing membranes, resulting in large LtxA-LFA-1 clusters in lipid rafts (Balashova et al. 2006; Brown et al. 2013). Blocking P2X receptors protects monocytes from LtxA (Fagerberg et al. 2016).
  Example: LtxA of Aggregatibacter (Actinobacillus) actinomycetemcomitans (Haemophilus actinomycetemcomitans)
  Substrates: molecule
  Protein: ltxA (P16462) - Leukotoxin - Aggregatibacter actinomycetemcomitans (Actinobacillus actinomycetemcomitans) (Haemophilus actinomycetemcomitans) - 4 TMS - Cell outer membrane / Peripheral membrane protein / Extracellular side

1.C.11.1.8  Leukotoxin, RtxA or IktA, of 956 aas and 3 or 4 TMSs in a 1 + 1 + 2 TMS arrangement. An interaction between the toxin and cholesterol occurs via two cholesterol recognition/interaction amino acid consensus motifs located in the C-terminal portion of the pore-forming domain of the toxin, and the cytotoxic activity of RtxA depends on post-translational acylation of the K558 and/or K689 residues as well as on the toxin binding to cholesterol in the membrane (Osickova et al. 2018).
  Example: RtxA if Kingella kingae
  Protein: rtxA (A1YKW7) - Cytolysin RtxA - Kingella kingae - 1 TMS

1.C.11.1.9  FrpC of 1492 aas and 1 or 2 TMSs, one N-terminal and one at about residue 270.
  Example: FrpC of Vibrio anguillarum
  Protein: AEH33294.1 - FrpC - Vibrio anguillarum 775

1.C.11.2.1  
  Substrates: molecule